Reaction: Acetyl-CoA + Formate <-> Acetate + Formyl-CoA (SABIO-RK)

Acetobacter aceti: succinyl-CoA:acetate CoA-transferase (EC 2.8.3.18).
  Acetyl-CoA + Formate => Acetate + Formyl-CoA; rate law Michaelis-Menten; recombinant; pH 8, 25 °C; concentration(Acetyl-CoA) 0.001 M, kcat/Km(Formate) 26 M^-1 s^-1, Km(Formate) 0.075 M, kcat 1.9 s^-1